A KEGG ortholog group

Functional classification:
* KEGG Orthology (KO) > Brite Hierarchies > Protein families: metabolism > Protein kinases
* Enzymes > 2. Transferases > 2.7  Transferring phosphorus-containing groups > 2.7.11  Protein-serine/threonine kinases > 2.7.11.22  cyclin-dependent kinase
* Protein kinases > Serine/threonine kinases: CMGC group > CDK family

This ortholog is cyclin-dependent kinase 3.
KEGG ortholog K02088
Symbol: CDK3
EC: 2.7.11.22

Genes in model organisms:
* Homo sapiens (human): CDK3

Cross-references:
* GO: 0004693

References:
* Ren S and Rollins BJ. Cyclin C/cdk3 promotes Rb-dependent G0 exit. Cell 117:239-51 (2004) PMID:15084261
